butane, 2,3,4-trihydroxy-, (R*,S*)- (cpd28226) in ModelSEED biochemistry

formula C4H8O4, charge 0, mass 120.0; SMILES O=C[C@@H](O)[C@H](O)CO; InChIKey YTBSYETUWUMLBZ-QWWZWVQMSA-N

Synonyms: (2S,3R)-2,3,4-trihydroxybutanal; D-(-)-Threose; D-(-)-threose; D-threo-tetrose; D-threose; threose

MetaCyc THREOSE; ChEBI 28587

Formed in:
- H2O [inside] + ATP [inside] + butane, 2,3,4-trihydroxy-, (R*,S*)- [outside] => ADP [inside] + Phosphate [inside] + H+ [inside] + butane, 2,3,4-trihydroxy-, (R*,S*)- [inside] (rxn18478, EC 3.6.3.17)
- butane, 2,3,4-trihydroxy-, (R*,S*)- [outside] <=> butane, 2,3,4-trihydroxy-, (R*,S*)- [inside] (rxn29491)
- H+ [outside] + butane, 2,3,4-trihydroxy-, (R*,S*)- [outside] <=> H+ [inside] + butane, 2,3,4-trihydroxy-, (R*,S*)- [inside] (rxn29666)
Consumed in:
- butane, 2,3,4-trihydroxy-, (R*,S*)- <=> D-Erythrulose (rxn53464)